The signaling pathway active in BxPC3 cells from collagen I outside the cell to induction of cell scattering and up-regulation of N-cadherin
Collagen I–mediated up-regulation of N-cadherin requires cooperative signals from integrins and discoidin domain receptor 1. Yasushi Shintani, et al. J Cell Biol. 2008 Mar 24;180(6):1277-1289. PMC2290851, F9

Model of the signaling pathway active in BxPC3 cells from collagen I outside the cell to induction of cell scattering and up-regulation of N-cadherin.
